Ferrochelatase (hemH, b0475, UniProt P23871); also called Heme synthase, Protoheme ferro-lyase

Organism: Escherichia coli K-12 MG1655
EC: 4.98.1.1
Location: Cytoplasm
General function: Involved in ferrochelatase activity
Specific function: Catalyzes the ferrous insertion into protoporphyrin IX

Metabolites
Fe2+; ferroheme b; Heme; Hydrogen ion; Iron; Protoporphyrin IX

Gene Ontology
Function: catalytic activity; ferrochelatase activity; lyase activity
Process: heme biosynthetic process; metabolic process; nitrogen compound metabolic process; porphyrin biosynthetic process; porphyrin metabolic process; tetrapyrrole metabolic process

References
PMID 9278503, PMID 8458858, PMID 16738553, PMID 8056770, PMID 2051480